# Metolachlor
KEGG compound C10953

Properties
Formula: C15H22ClNO2
Exact mass: 283.1339
Mol weight: 283.79

Classification
Pesticides > Pesticides > Herbicides > Anilide herbicides

Cross-references
CAS: 51218-45-2
PubChem: 13136
ChEBI: 6902
J-GLOBAL: J1.898H
